EC 1.14.19.B7: tryptophan 5-halogenase (BRENDA)
Reaction: L-tryptophan + FADH2 + Cl- + O2 + H+ = 5-chloro-L-tryptophan + FAD + 2 H2O
Class: Oxidoreductases > Acting on paired donors, with incorporation or reduction of molecular oxygen > With oxidation of a pair of donors resulting in the reduction of O2 to two molecules of water
Synonyms: halogenase, pyrH, trp-5-halogenase